Benzo(a)pyrene
Salvelinus alpinus, Comparative Toxicogenomics Database, MeSH D001564

Interactions in context:
- CYP1A protein affects the metabolism of and affects the activity of Benzo(a)pyrene (PMID 14554102)
- tributyltin affects the reaction [CYP1A protein affects the metabolism of and affects the activity of Benzo(a)pyrene] (PMID 14554102)
